CUL4B (cullin 4B)
Signalling relations curated in SPIKE. Organism: Homo sapiens.

- Member of: Cullins (family)
- Interacts with: WDR5B (Y2H) [PMID 17145710]; SKIC8 (Y2H) [PMID 17145710]; COP1 (Y2H) [PMID 17145710]; SMU1 (Y2H) [PMID 17145710]; DTL (Y2H) [PMID 17145710]; CAND1 (Y2H) [PMID 12609982, 17145710]; TLE1 (Y2H) [PMID 17145710]; TLE3 (Y2H) [PMID 17145710]; TLE2 (Y2H) [PMID 17145710]; GRWD1 (Y2H) [PMID 17145710]; RBX1 (Y2H) [PMID 17145710]; WDR26 (Y2H) [PMID 17145710]; SNRNP40 (Y2H) [PMID 17145710]; CUL4A (Y2H) [PMID 17145710]; WDR5 (Y2H) [PMID 17145710]; RBBP5 (Y2H) [PMID 17145710]; DDA1 [PMID 16949367]; DDB1 (Y2H) [PMID 17145710]; POC1B (Y2H) [PMID 17145710]; DDB2 (Y2H) [PMID 16964240, 17145710]; WDR76 (Y2H) [PMID 17145710]; WDR82 (Y2H) [PMID 17145710]